gaudimycin B (cpd23652) in ModelSEED biochemistry

formula C19H16O7, charge 0, mass 356.0; SMILES CC1=CC(=O)[C@]2(O)C3=C(C(=O)c4c(O)cccc4C3=O)[C@H](O)C[C@]2(O)C1; InChIKey XKRMMVFULPCHPV-ZBJVWZGCSA-N

MetaCyc CPD-12941

Formed in:
- H2O [inside] + ATP [inside] + gaudimycin B [inside] => ADP [inside] + Phosphate [inside] + H+ [inside] + gaudimycin B [outside] (rxn18718, EC 3.6.3.44)